CUL2-elongin-B:C-RBX1 (CUL2-elongin-B:C-RBX1 E3 ubiquitin ligase)
Signalling relations curated in SPIKE. Organism: Homo sapiens.
Remark (Arnon):Nedd8 conjugation of cullins enhances the ligase activity of CRLs, and the COP9/signalosome (CSN) enhances the degradation of several CRL substrates, although it removes Nedd8 from cullins. 

Complex with members: CUL2, RBX1, ELOB, ELOC